Shift work: snapshot of cellular activities across the day and night
A Hard Day’s Night: Cyanobacteria in Diel Cycles. David G. Welkie, et al. Trends Microbiol. ;27(3):231-242. PMC6377297, F1

A) A representation of an S. elongatus cell with an overview of the major metabolic pathways important for day-night physiology. B) Reactions of glycogen metabolism, TCA pathway, and central metabolism that are present in S. elongatus are provided in more detail. Green arrows in panel B indicate reactions where the respective enzyme has a detectable light/dark-dependent redox modification in Synechocystis sp. PCC 6803 []. Data about the peak expression time of circadian genes is indicated using data collected from S. elongatus PCC 7942 []. Genes colored in red peak in expression in the subjective morning, genes colored in blue peak in expression in the subjective evening, and genes colored in black have no detectable circadian rhythm in S. elongatus. Essential genes and genes that cause light-dark sensitive phenotypes when mutated are indicated by full yellow and half yellow-half dark grey circles, respectively. Abbreviations: PBS, phycobilisome; PSII, photosystem II; cyt b6f, cytochrome b6f; PSI, photosystem I; Fd(red), ferredoxin (reduced); Ru1,5P, ribulose-1,5-bisphosphate; 3PG, 3-phosphoglycerate; 1,3-BPG, 1,3-bisphosphoglycerate; GAP, glyceraldehyde-3-phosphate; F6P, fructose-6-phosphate; G6P, glucose-6-phosphate; G1P, glucose-1-phosphate; 6PGL, 6-phosphogluconolactone; 6PG, 6-phosphogluconate; Ru5P, ribulose-5-phosphate; ac-CoA, acetyl-CoA; aKG, a-ketoglutarate; Glu, glutamate; Gln, glutamine.
